Pathway figure: Hsa_circ_0125356 promotes gemcitabine resistance by modulating WNT canonical and non-canonical pathways via miR-582-5p/FGF9 axis in non-small cell lung cancer
Paper: Hsa_circ_0125356 promotes gemcitabine resistance by modulating WNT canonical and non-canonical pathways via miR-582-5p/FGF9 axis in non-small cell lung cancer. Xinyue Du, et al. Mol Cancer. 2025;24(NA). PMC11866803, F10
Possible Homo sapiens genes, matched automatically to the figure's text: CTNNB1, FGF9, AGO2, DAAM1, RHOA, ROCK2

Caption: Schematic illustration of the mechanism by which hsa_circ_0125356/miR-582-5p/FGF9 axis activates the WNT canonical and non-canonical signaling pathway and promotes gemcitabine-resistance in NSCLC
